Curated chemical-gene interactions, Comparative Toxicogenomics Database
Organism: Caenorhabditis elegans

The compound results in increased activity of promoter:
- cyp-29A2, cyp-34A9, cyp-35A2, daf-16, gpx-6, gst-1, gst-4, hsf-1, hsp-16.1, hsp-3, hsp-6, hsp-60, hsp-70, mtl-2 (PMID 22037694)

The compound results in decreased activity of promoter:
- skn-1 (PMID 22037694)

Interactions in context:
- SMF-3 protein affects the abundance of the compound (PMID 23106139)

Compound: Aluminum (MeSH D000535)
